# arginine:agmatine antiporter
KEGG ortholog K03759
Symbol: adiC

Functional classification:
  KEGG Orthology (KO) > Brite Hierarchies > Protein families: signaling and cellular processes > Transporters
  Transporters > Other transporters > Electrochemical potential-driven transporters

Genes in model organisms:
  Escherichia coli K-12 MG1655: adiC

Cross-references:
  COG: COG0531
  TC: 2.A.3.2

References:
  Fang Y et al. A bacterial arginine-agmatine exchange transporter involved in extreme acid resistance. J Biol Chem 282:176-82 (2007) doi:10.1074/jbc.M610075200
  Gong S et al. YjdE (AdiC) is the arginine:agmatine antiporter essential for arginine-dependent acid resistance in Escherichia coli. J Bacteriol 185:4402-9 (2003) doi:10.1128/JB.185.15.4402-4409.2003
